Ras GTPase-activating protein SynGAP (gene SYNGAP1, UniProt Q96PV0, HMDBP08175, locus 6p21.3); also called Neuronal RasGAP, Synaptic Ras GTPase-activating protein 1, Synaptic Ras-GAP 1

Organism: Homo sapiens
General function: Involved in GTPase activator activity
Specific function: Major constituent of the PSD essential for postsynaptic signaling. Inhibitory regulator of the Ras-cAMP pathway. Member of the NMDAR signaling complex in excitatory synapses, it may play a role in NMDAR-dependent control of AMPAR potentiation, AMPAR membrane trafficking and synaptic plasticity. Regulates AMPAR- mediated miniature excitatory postsynaptic currents. May be involved in certain forms of brain injury, leading to long-term learning and memory deficits
Domains: C2 (PF00168), RasGAP; (PF00616), DUF3498 (PF12004)

Associated metabolites
Cyclic AMP

Gene Ontology
Component: cell part; intracellular
Function: gtpase activator activity; enzyme activator activity; enzyme regulator activity
Process: biological regulation; regulation of biological process; regulation of small gtpase mediated signal transduction; regulation of signal transduction; regulation of cell communication; regulation of cellular process; signal transduction

References
PMID 14574404, PMID 17974005, PMID 11572484, PMID 15312654, PMID 19196676